Morantel citrate
KEGG drug D08231
Also called: Exhelm (TN)

[Properties]
  Formula: C12H16N2S. C6H8O7
  Exact mass: 412.1304
  Mol weight: 412.46

[Efficacy]
  Anthelmintic

[Targets]
  nicotinic cholinergic receptor alpha3beta2 enhancer

[Pathways of the targets]
  Neuroactive ligand-receptor interaction (ko04080)
  Cholinergic synapse (ko04725)

[Comment]
  Tetrahydropyrimidine derivative
  Chemical structure group: DG01383

[Cross-references]
  CAS: 69525-81-1
  PubChem: 96024919
  LigandBox: D08231
  NIKKAJI: J203.753J J321.047B
